EC 6.3.4.18: 5-(carboxyamino)imidazole ribonucleotide synthase (BRENDA)
Reaction: ATP + 5-amino-1-(5-phospho-D-ribosyl)imidazole + HCO3- = ADP + phosphate + 5-carboxyamino-1-(5-phospho-D-ribosyl)imidazole
Class: Ligases > Forming carbon-nitrogen bonds > Other carbon-nitrogen ligases
Synonyms: More, N5-CAIR synthetase, N5-carboxyaminoimidazole ribonucleotide synthetase, N5-carboxylaminoimidazole ribonucleotide synthetase, N5CAIR synthetase, PurK
BRENDA pathways: purine metabolism
KEGG pathways: Biosynthesis of secondary metabolites; Purine metabolism
MetaCyc pathways: inosine-5'-phosphate biosynthesis I; inosine-5'-phosphate biosynthesis III

Protein in Escherichia coli: studied in [Meyer 1992, Mueller 1994, Watanabe 1989, Firestine 2009]; purK (P09029) [Thoden 1999]; K-12 [Tiedeman 1989]; strains, DH-5alpha and BL21(DE3), and purK- strain K-12 MG1655, gene purK [Li 2009]
Natural substrates and products in Escherichia coli: the purEK operon is regulated by the purR gene product [Tiedeman 1989]; ATP + 5-amino-1(5-phospho-D-ribosyl)imidazole + HCO3- -> ADP + phosphate + 5-carboxyamino-1-(5-phospho-D-ribosyl)imidazole [Firestine 2009, Li 2009]
Substrates and products in Escherichia coli: ATP + 5-amino-1-(5-phospho-D-ribosyl)imidazole + HCO3- -> ADP + phosphate + 5-carboxyamino-1-(5-phospho-D-ribosyl)imidazole [Mueller 1994, Firestine 2009]; ATP + 5-amino-1-(5-phospho-D-ribosyl)imidazole + HCO3- -> ADP + 5-carboxyamino-1-(5-phospho-D-ribosyl)imidazole + phosphate (assay at pH 7.5, 37°C) [Firestine 2009]; ATP + 5-amino-1(5-phospho-D-ribosyl)imidazole + HCO3- -> ADP + phosphate + 5-carboxyamino-1-(5-phospho-D-ribosyl)imidazole (catalytic steps are the formation of an acyl phosphate intermediate upon ATP cleavage, followed by the nucleophilic attack on the carboxyl carbon of the intermediates by the amino nitrogen of the mononucleotides, formation of acyl phosphate intermediates) [Li 2009]; comparison of active site organization and reaction mechanism to purT-encoded glycinamide ribonucleotide formyltransferase, overview [Li 2009]
Cofactors in Escherichia coli: ATP [Firestine 2009, Li 2009]
Metals and ions in Escherichia coli: Mg2+ [Li 2009]
Inhibitors (-) in Escherichia coli: 1,1'-(imidazolidine-1,3-diyldimethanediyl)bis(1H-indole-2,3-dione) (class II inhibitor) [Firestine 2009]; 1-deoxy-1-(7,8-dimethyl-2,4-dioxo-3,4-dihydrobenzo[g]pteridin-10(2H)-yl)pentitol (noncompetitive, class III inhibitor) [Firestine 2009]; 1-[(4-methylpiperazin-1-yl)methyl]-1H-indole-2,3-dione (class II inhibitor) [Firestine 2009]; 2-(2,3-dioxo-2,3-dihydro-1H-indol-1-yl)-N,N-diethylacetamide (noncompetitive, class II inhibitor) [Firestine 2009]; 2-hydroxy-2-[(4-methyl-1,2,5-oxadiazol-3-yl)amino]-1H-indene-1,3(2H)-dione (class I inhibitor) [Firestine 2009]; 5-(trifluoromethoxy)-1H-indole-2,3-dione (class II inhibitor) [Firestine 2009]; 5-bromo-1-(morpholin-4-ylmethyl)-1H-indole-2,3-dione (class II inhibitor) [Firestine 2009]; 5-bromo-1-([3-[(2,3-dioxo-2,3-dihydro-1H-indol-1-yl)methyl]imidazolidin-1-yl]methyl)-1H-indole-2,3-dione [Firestine 2009]; 5-[(2-hydroxy-1,3-dioxo-2,3-dihydro-1H-inden-2-yl)carbamoyl]-4-(trifluoromethyl)pyridin-2-olate (class I inhibitor) [Firestine 2009]; ethyl 1-[(2,3-dioxo-2,3-dihydro-1H-indol-1-yl)methyl]piperidine-4-carboxylate (class II inhibitor) [Firestine 2009]; ethyl 4-(2-[[(4-chlorophenyl)sulfonyl]methyl]-1,3-thiazol-4-yl)-1,2-oxazole-3-carboxylate [Firestine 2009]; ethyl 4-(2-[[(4-chlorophenyl)sulfonyl]methyl]-1,3-thiazol-4-yl)-5-methyl-1,2-oxazole-3-carboxylate (class III inhibitor) [Firestine 2009]; high-throughput screening for enzyme inhibitors, identification of inhibitor separated into three classes: class I contains compounds with an indenedione core. Class II contains an indolinedione group, and class III contains compounds that are structurally unrelated to other inhibitors in the group, overview [Firestine 2009]; N-(2-hydroxy-1,3-dioxo-2,3-dihydro-1H-inden-2-yl)-1,3-dimethyl-1H-pyrazole-5-carboxamide [Firestine 2009]; N-(2-hydroxy-1,3-dioxo-2,3-dihydro-1H-inden-2-yl)-1-methyl-1H-pyrazole-5-carboxamide (class I inhibitor) [Firestine 2009]; N-(2-hydroxy-1,3-dioxo-2,3-dihydro-1H-inden-2-yl)-2-methyl-1,3-thiazole-4-carboxamide (class I inhibitor) [Firestine 2009]; N-(2-hydroxy-1,3-dioxo-2,3-dihydro-1H-inden-2-yl)-4-methoxythiophene-3-carboxamide (class I inhibitor) [Firestine 2009]; N-(2-hydroxy-1,3-dioxo-2,3-dihydro-1H-inden-2-yl)-6-methoxy-4-(trifluoromethyl)pyridine-3-carboxamide [Firestine 2009]; N-(2-hydroxy-1,3-dioxo-2,3-dihydro-1H-inden-2-yl)-9-oxo-9H-fluorene-4-carboxamide (class I inhibitor) [Firestine 2009]; riboflavin [Firestine 2009]
Ki in Escherichia coli: for 2-(2,3-dioxo-2,3-dihydro-1H-indol-1-yl)-N,N-diethylacetamide (0.029 mM with fixed ATP and bicarbonate concentrations, 0.04 mM with fixed aminoimidazole ribonucleotide and bicarbonate concentrations) [Firestine 2009]; for ethyl 4-(2-[[(4-chlorophenyl)sulfonyl]methyl]-1,3-thiazol-4-yl)-1,2-oxazole-3-carboxylate (0.062 mM with fixed ATP and bicarbonate concentrations, 0.043 mM with fixed aminoimidazole ribonucleotide and bicarbonate concentrations) [Firestine 2009]; for 1-deoxy-1-(7,8-dimethyl-2,4-dioxo-3,4-dihydrobenzo[g]pteridin-10(2H)-yl)pentitol (0.081 mM with fixed ATP and bicarbonate concentrations, 0.122 mM with fixed aminoimidazole ribonucleotide and bicarbonate concentrations) [Firestine 2009]
IC50 in Escherichia coli: 0.0023 mM for 2-hydroxy-2-[(4-methyl-1,2,5-oxadiazol-3-yl)amino]-1H-indene-1,3(2H)-dione [Firestine 2009]; 0.0056 mM for N-(2-hydroxy-1,3-dioxo-2,3-dihydro-1H-inden-2-yl)-2-methyl-1,3-thiazole-4-carboxamide [Firestine 2009]; 0.0078 mM for N-(2-hydroxy-1,3-dioxo-2,3-dihydro-1H-inden-2-yl)-1,3-dimethyl-1H-pyrazole-5-carboxamide [Firestine 2009]; 0.0087 mM for N-(2-hydroxy-1,3-dioxo-2,3-dihydro-1H-inden-2-yl)-9-oxo-9H-fluorene-4-carboxamide [Firestine 2009]; 0.01 mM for ethyl 4-(2-[[(4-chlorophenyl)sulfonyl]methyl]-1,3-thiazol-4-yl)-1,2-oxazole-3-carboxylate [Firestine 2009]; 0.0105 mM for 2-(2,3-dioxo-2,3-dihydro-1H-indol-1-yl)-N,N-diethylacetamide [Firestine 2009]; 0.017 mM for N-(2-hydroxy-1,3-dioxo-2,3-dihydro-1H-inden-2-yl)-4-methoxythiophene-3-carboxamide [Firestine 2009]; 0.017 mM for N-(2-hydroxy-1,3-dioxo-2,3-dihydro-1H-inden-2-yl)-6-methoxy-4-(trifluoromethyl)pyridine-3-carboxamide [Firestine 2009]; 0.019 mM for 5-(trifluoromethoxy)-1H-indole-2,3-dione [Firestine 2009]; 0.02 mM for 1-deoxy-1-(7,8-dimethyl-2,4-dioxo-3,4-dihydrobenzo[g]pteridin-10(2H)-yl)pentitol [Firestine 2009]; 0.022 mM for ethyl 1-[(2,3-dioxo-2,3-dihydro-1H-indol-1-yl)methyl]piperidine-4-carboxylate [Firestine 2009]; 0.023 mM for 5-bromo-1-(morpholin-4-ylmethyl)-1H-indole-2,3-dione [Firestine 2009]; 0.037 mM for 1-[(4-methylpiperazin-1-yl)methyl]-1H-indole-2,3-dione [Firestine 2009]; 0.069 mM for 1,1'-(imidazolidine-1,3-diyldimethanediyl)bis(1H-indole-2,3-dione) [Firestine 2009]
KM in Escherichia coli: kinetics of recombinant mutant proteins, overview [Li 2009]; 0.0068 mM for ATP (pH 8.0, 25°C, chimeric mutant with PurK activity) [Li 2009]; 0.0103 mM for 5-amino-1(5-phospho-D-ribosyl)imidazole (pH 8.0, 25°C, chimeric mutant with PurK activity) [Li 2009]; 0.048 mM for ATP (pH 8.0, 25°C, wild-type PurK) [Li 2009]; 0.066 mM for 5-amino-1(5-phospho-D-ribosyl)imidazole (pH 8.0, 25°C, wild-type PurK) [Li 2009]
kcat in Escherichia coli: 0.87 s-1 for ATP (pH 8.0, 25°C, chimeric mutant with PurK activity) [Li 2009]; 5.9 s-1 for ATP (pH 8.0, 25°C, wild-type PurK) [Li 2009]
kcat/KM in Escherichia coli: 84 mM-1 s-1 for ATP (pH 8.0, 25°C, chimeric mutant with PurK activity) [Li 2009]; 89 mM-1 s-1 for ATP (pH 8.0, 25°C, wild-type PurK) [Li 2009]; 120 mM-1 s-1 for 5-amino-1(5-phospho-D-ribosyl)imidazole (pH 8.0, 25°C, wild-type PurK) [Li 2009]; 130 mM-1 s-1 for 5-amino-1(5-phospho-D-ribosyl)imidazole (pH 8.0, 25°C, chimeric mutant with PurK activity) [Li 2009]
Specific activity in Escherichia coli: 0.23 µmol/min/mg (wild-type PurK, ADP formation) [Li 2009]
Function in Escherichia coli: metabolism (purine biosynthesis) [Firestine 2009]; metabolism (the enzyme is involved in the de novo purine biosynthetic pathway) [Li 2009]
Variants in Escherichia coli: generation of six recombinant hybrid proteins combining functional domains of PurK and PurT, glycinamide ribonucleotide formyltransferase, on the basis of structural and sequence alignments, overview. The mutant chimeras are functional and show activity with different substrates, overview [Li 2009]
Subunits in Escherichia coli: dimer (2 * 39000, SDS-PAGE) [Meyer 1992]; comparison of tertiary structure and active site organization to purT-encoded glycinamide ribonucleotide formyltransferase, PurK shows a three domain structure [Li 2009]
Molecular weight in Escherichia coli: 39000 Da (2 * 39000, SDS-PAGE) [Meyer 1992]; 78000 Da (sucrose density gradient ultracentrifugation) [Meyer 1992]; 79000 Da (gel filtration) [Meyer 1992]
pH optimum in Escherichia coli: 7.5 (assay at) [Firestine 2009]; 8 (assay at) [Li 2009]
Temperature optimum in Escherichia coli: 22 °C (assay at room temperature) [Firestine 2009]; 37 °C (assay at) [Firestine 2009]; 25 °C (assay at) [Li 2009]
Crystal structure in Escherichia coli: hanging drop vapour diffusion of native enzyme, crystals of the native enzyme belong to space group C222(1) with unit cell dimensions of a = 93.4 A, b = 95.2 A and c = 120.6 A. Crystals of the enzyme/MgADP complex are grown by batch methods at room temperature with poly(ethylene glycol)8000 as precipitant. The crystals belong to the space group P1 with unit cell dimensions of a = 60.6 A, b = 92.1 A, c = 102.6 A, alpha = 66.1°, beta = 82.7° and gamma = 81.8° [Thoden 1999]
Application in Escherichia coli: medicine (target for antimicrobial agents) [Firestine 2009]
Names used in Escherichia coli: PurK [Meyer 1992, Mueller 1994, Thoden 1999, Watanabe 1989, Tiedeman 1989, Li 2009]; N5-CAIR synthetase [Firestine 2009]; N5-carboxyaminoimidazole ribonucleotide synthetase [Firestine 2009]; N5CAIR synthetase [Firestine 2009]; PurK is a member of the ATP-grasp protein superfamily [Li 2009]; N5-carboxylaminoimidazole ribonucleotide synthetase [Li 2009]
Organism in Escherichia coli: NK6051 [Watanabe 1989]

Protein in Aspergillus clavatus: studied in [Thoden 2010]; ACLA_051590 (A1CII2) [Dewal 2013]
Natural substrates and products in Aspergillus clavatus: ATP + 5-amino-1-(5-phospho-D-ribosyl)imidazole + HCO3- + H+ -> ADP + phosphate + 5-carboxyamino-1-(5-phospho-D-ribosyl)imidazole [Dewal 2013]
Substrates and products in Aspergillus clavatus: ATP + 5-amino-1-(5-phospho-D-ribosyl)imidazole + HCO3- -> ADP + 5-carboxyamino-1-(5-phospho-D-ribosyl)imidazole + phosphate (assay at pH 7.5, 37°C) [Thoden 2010]
Cofactors in Aspergillus clavatus: ATP [Dewal 2013]
Inhibitors (-) in Aspergillus clavatus: ATP (substrate inhibition) [Dewal 2013]
Ki in Aspergillus clavatus: 1.2 mM for ATP (mutant enzyme R271K, in 50 mM HEPES, pH 7.8, at 37°C) [Dewal 2013]; 3.3 mM for ATP (wild type enzyme, in 50 mM HEPES, pH 7.8, at 37°C) [Dewal 2013]
KM in Aspergillus clavatus: 0.025 mM for 5-amino-1-(5-phospho-D-ribosyl)imidazole (wild-type enzyme) [Thoden 2010]; 0.04 mM for 5-amino-1-(5-phospho-D-ribosyl)imidazole (mutant D153A) [Thoden 2010]; 0.14 mM for 5-amino-1-(5-phospho-D-ribosyl)imidazole (mutant E73A) [Thoden 2010]; 0.18 mM for 5-amino-1-(5-phospho-D-ribosyl)imidazole (mutant R155A) [Thoden 2010]; 0.46 mM for 5-amino-1-(5-phospho-D-ribosyl)imidazole (mutant Y152A) [Thoden 2010]; 2.8 mM for HCO3- (mutant enzyme Y152F, in 50 mM HEPES, pH 7.8, at 37°C) [Dewal 2013]; 3.9 mM for HCO3- (wild type enzyme, in 50 mM HEPES, pH 7.8, at 37°C) [Dewal 2013]; 5 mM for HCO3- (mutant enzyme Y152A, in 50 mM HEPES, pH 7.8, at 37°C) [Dewal 2013]; 7 mM for HCO3- (mutant enzyme R155A, in 50 mM HEPES, pH 7.8, at 37°C) [Dewal 2013]; 15 mM for HCO3- (mutant enzyme D153A, in 50 mM HEPES, pH 7.8, at 37°C) [Dewal 2013]; 33 mM for HCO3- (mutant enzyme E73A, in 50 mM HEPES, pH 7.8, at 37°C) [Dewal 2013]; 80 mM for HCO3- (mutant enzyme R271K, in 50 mM HEPES, pH 7.8, at 37°C) [Dewal 2013]
kcat in Aspergillus clavatus: 0.0013 s-1 for HCO3- (mutant enzyme R271K, in 50 mM HEPES, pH 7.8, at 37°C) [Dewal 2013]; 0.032 s-1 for HCO3- (mutant enzyme Y152A, in 50 mM HEPES, pH 7.8, at 37°C) [Dewal 2013]; 0.053 s-1 for HCO3- (mutant enzyme Y152F, in 50 mM HEPES, pH 7.8, at 37°C) [Dewal 2013]; 0.063 s-1 for HCO3- (wild type enzyme, in 50 mM HEPES, pH 7.8, at 37°C) [Dewal 2013]; 0.143 s-1 for HCO3- (mutant enzyme R155A, in 50 mM HEPES, pH 7.8, at 37°C) [Dewal 2013]; 0.233 s-1 for HCO3- (mutant enzyme D153A, in 50 mM HEPES, pH 7.8, at 37°C) [Dewal 2013]; 0.25 s-1 for HCO3- (mutant enzyme E73A, in 50 mM HEPES, pH 7.8, at 37°C) [Dewal 2013]
kcat/KM in Aspergillus clavatus: 0.67 mM-1 s-1 for 5-amino-1-(5-phospho-D-ribosyl)imidazole (mutant E73A) [Thoden 2010]; 2 mM-1 s-1 for 5-amino-1-(5-phospho-D-ribosyl)imidazole (mutant D153A) [Thoden 2010]; 8.3 mM-1 s-1 for 5-amino-1-(5-phospho-D-ribosyl)imidazole (mutant Y152A) [Thoden 2010]; 100 mM-1 s-1 for 5-amino-1-(5-phospho-D-ribosyl)imidazole (mutant R155A) [Thoden 2010]; 5500 mM-1 s-1 for 5-amino-1-(5-phospho-D-ribosyl)imidazole (wild-type enzyme) [Thoden 2010]; 0.017 mM-1 s-1 for HCO3- (mutant enzyme R271K, in 50 mM HEPES, pH 7.8, at 37°C) [Dewal 2013]; 6.7 mM-1 s-1 for HCO3- (mutant enzyme Y152A, in 50 mM HEPES, pH 7.8, at 37°C) [Dewal 2013]; 8.3 mM-1 s-1 for HCO3- (mutant enzyme E73A, in 50 mM HEPES, pH 7.8, at 37°C) [Dewal 2013]; 15 mM-1 s-1 for HCO3- (mutant enzyme D153A, in 50 mM HEPES, pH 7.8, at 37°C) [Dewal 2013]; 16.7 mM-1 s-1 for HCO3- (mutant enzyme R155A, in 50 mM HEPES, pH 7.8, at 37°C) [Dewal 2013]; 16.7 mM-1 s-1 for HCO3- (mutant enzyme Y152F, in 50 mM HEPES, pH 7.8, at 37°C) [Dewal 2013]; 16.7 mM-1 s-1 for HCO3- (wild type enzyme, in 50 mM HEPES, pH 7.8, at 37°C) [Dewal 2013]
Function in Aspergillus clavatus: physiological function (key enzyme in microbial de novo purine biosynthesis) [Thoden 2010]
Variants in Aspergillus clavatus: D153A (mutation without affecting substrate binding but critical role in catalysis, decrease in catalytic proficiency) [Thoden 2010]; E73A (mutation with affect on substrate binding, decrease in catalytic proficiency) [Thoden 2010]; K353A (mutation without affecting substrate binding but critical role in catalysis, decrease in catalytic proficiency) [Thoden 2010]; R155A (mutation with affect on substrate binding, decrease in catalytic proficiency) [Thoden 2010]; Y152A (mutation with affect on substrate binding, decrease in catalytic proficiency) [Thoden 2010]; D153A (the mutant shows wild type activity) [Dewal 2013]; E73A (the mutant shows 2fold reduced activity compared to the wild type enzyme) [Dewal 2013]; H273A (inactive) [Dewal 2013]; H273Q (inactive) [Dewal 2013]; K353A (inactive) [Dewal 2013]; K353R (inactive) [Dewal 2013]; R155A (the mutant shows wild type activity) [Dewal 2013]; R271A (inactive) [Dewal 2013]; R271K (the mutant shows almost no (1000fold) reducedactivity compared to the wild type enzyme and is more sensitive towards ATP substrate inhibition) [Dewal 2013]; R271Q (inactive) [Dewal 2013]; Y152A (the mutant shows 3fold reduced activity compared to the wild type enzyme) [Dewal 2013]; Y152F (the mutant shows wild type activity) [Dewal 2013]
pH optimum in Aspergillus clavatus: 7.5 (assay at) [Thoden 2010]
Temperature optimum in Aspergillus clavatus: 37 °C (assay at) [Thoden 2010]
Cloning in Aspergillus clavatus: expression in Escherichia coli HMS174 cells [Thoden 2010]; expressed in Escherichia coli BL21(DE3) pLysS cells [Dewal 2013]
Purification in Aspergillus clavatus: standard methods with nickel nitrilotiacetic acid resin [Thoden 2010]; HisPur cobalt resin column chromatography [Dewal 2013]
Application in Aspergillus clavatus: medicine (observed only in microorganisms, target for antimicrobial drug) [Thoden 2010]
Names used in Aspergillus clavatus: N5-CAIR synthetase [Thoden 2010, Dewal 2013]; N5-carboxyaminoimidazole ribonucleotide synthetase [Thoden 2010, Dewal 2013]; PurK [Dewal 2013]

Protein in Staphylococcus aureus: A0A0H3KFM7 [Brugarolas 2011]
Natural substrates and products in Staphylococcus aureus: ATP + 5-amino-1-(5-phospho-D-ribosyl)imidazole + HCO3- + H+ -> ADP + phosphate + 5-carboxyamino-1-(5-phospho-D-ribosyl)imidazole [Brugarolas 2011]
Cofactors in Staphylococcus aureus: ATP [Brugarolas 2011]
KM in Staphylococcus aureus: 0.0139 mM for 5-amino-1-(5-phospho-D-ribosyl)imidazole (wild type enzyme, in 50 mM HEPES, 80 mM KCl, 20 mM MgCl2, at 22°C, pH not specified in the publication) [Brugarolas 2011]; 0.0432 mM for ATP (wild type enzyme, in 50 mM HEPES, 80 mM KCl, 20 mM MgCl2, at 22°C, pH not specified in the publication) [Brugarolas 2011]; 0.0513 mM for 5-amino-1-(5-phospho-D-ribosyl)imidazole (mutant enzyme F78I, in 50 mM HEPES, 80 mM KCl, 20 mM MgCl2, at 22°C, pH not specified in the publication) [Brugarolas 2011]; 0.103 mM for 5-amino-1-(5-phospho-D-ribosyl)imidazole (mutant enzyme F78W, in 50 mM HEPES, 80 mM KCl, 20 mM MgCl2, at 22°C, pH not specified in the publication) [Brugarolas 2011]; 18.8 mM for HCO3- (wild type enzyme, in 50 mM HEPES, 80 mM KCl, 20 mM MgCl2, at 22°C, pH not specified in the publication) [Brugarolas 2011]
kcat in Staphylococcus aureus: 15.83 s-1 for 5-amino-1-(5-phospho-D-ribosyl)imidazole (mutant enzyme F78I, in 50 mM HEPES, 80 mM KCl, 20 mM MgCl2, at 22°C, pH not specified in the publication) [Brugarolas 2011]; 18 s-1 for 5-amino-1-(5-phospho-D-ribosyl)imidazole (mutant enzyme F78W, in 50 mM HEPES, 80 mM KCl, 20 mM MgCl2, at 22°C, pH not specified in the publication) [Brugarolas 2011]; 24.83 s-1 for 5-amino-1-(5-phospho-D-ribosyl)imidazole (wild type enzyme, in 50 mM HEPES, 80 mM KCl, 20 mM MgCl2, at 22°C, pH not specified in the publication) [Brugarolas 2011]
kcat/KM in Staphylococcus aureus: 175 mM-1 s-1 for 5-amino-1-(5-phospho-D-ribosyl)imidazole (mutant enzyme F78W, in 50 mM HEPES, 80 mM KCl, 20 mM MgCl2, at 22°C, pH not specified in the publication) [Brugarolas 2011]; 308 mM-1 s-1 for 5-amino-1-(5-phospho-D-ribosyl)imidazole (mutant enzyme F78I, in 50 mM HEPES, 80 mM KCl, 20 mM MgCl2, at 22°C, pH not specified in the publication) [Brugarolas 2011]; 1783 mM-1 s-1 for 5-amino-1-(5-phospho-D-ribosyl)imidazole (wild type enzyme, in 50 mM HEPES, 80 mM KCl, 20 mM MgCl2, at 22°C, pH not specified in the publication) [Brugarolas 2011]
Variants in Staphylococcus aureus: F78I (the mutant shows strongly reduced catalytic efficiency compared to the wild type enzyme) [Brugarolas 2011]; F78W (the mutant shows strongly reduced catalytic efficiency compared to the wild type enzyme) [Brugarolas 2011]
Subunits in Staphylococcus aureus: homodimer (x-ray crystallography) [Brugarolas 2011]
Crystal structure in Staphylococcus aureus: hanging drop vapor diffusion method, using 0.1 M bis-Tris pH 6.5, 28% (w/v) polyethylene glycol monomethyl ether 2000 [Brugarolas 2011]
Cloning in Staphylococcus aureus: expressed in Escherichia coli BL21 Star (DE3) cells [Brugarolas 2011]
Purification in Staphylococcus aureus: Ni-NTA column chromatography and Superdex 200 gel filtration [Brugarolas 2011]
Names used in Staphylococcus aureus: N5-CAIR synthetase [Brugarolas 2011]; N5-carboxyaminoimidazole ribonucleotide synthetase [Brugarolas 2011]; PurK [Brugarolas 2011]

Protein in Saccharolobus solfataricus: DSM1617 [Sorensen 1997]
Names used in Saccharolobus solfataricus: N5-CAIR synthetase [Sorensen 1997]; N5-carboxyaminoimidazole ribonucleotide synthetase [Sorensen 1997]; PurK [Sorensen 1997]

Protein in Corynebacterium ammoniagenes: studied in [Chung 1996]
Names used in Corynebacterium ammoniagenes: PurK [Chung 1996]
Organism in Corynebacterium ammoniagenes: ATCC 6872 [Chung 1996]

Protein in Bacillus anthracis: Q81ZH7 [Tuntland 2014]
Crystal structure in Bacillus anthracis: structures with various combinations of ATP, ADP, Mg2+, hydrogencarbonate and aminoimidazole ribonucleotide in the active site. The binding involves interactions with the conserved residues Arg272, His274 and Lys348. The formation of a carboxyphosphate intermediate through ATP phosphoryl transfer is proposed, followed by carboxylation of AIR to give the product [Tuntland 2014]
Names used in Bacillus anthracis: PurK [Tuntland 2014]

Protein in Staphylococcus aureus Newman: A0A0H3KFM7 [Brugarolas 2011]
Natural substrates and products in Staphylococcus aureus Newman: ATP + 5-amino-1-(5-phospho-D-ribosyl)imidazole + HCO3- + H+ -> ADP + phosphate + 5-carboxyamino-1-(5-phospho-D-ribosyl)imidazole [Brugarolas 2011]

Protein in Aspergillus clavatus DSM 816: ACLA_051590 (A1CII2) [Dewal 2013]
Natural substrates and products in Aspergillus clavatus DSM 816: ATP + 5-amino-1-(5-phospho-D-ribosyl)imidazole + HCO3- + H+ -> ADP + phosphate + 5-carboxyamino-1-(5-phospho-D-ribosyl)imidazole [Dewal 2013]

Protein in Saccharolobus solfataricus DSM 1617: DSM1617 [Sorensen 1997]

References:
[Meyer 1992] Meyer, E.; Leonard, N.J.; Bhat, B.; Stubbe, J.; Smith, J.M. Purification and characterization of the purE, purK, and purC gene products: identification of a previously unrecognized energy requirement in the purine biosynthetic pathway (1992), Biochemistry, 31, 5022-5032.
[Mueller 1994] Mueller, E.J.; Meyer, E.; Rudolph, J.; Davisson, V.J.; Stubbe, J. N5-carboxyaminoimidazole ribonucleotide: evidence for a new intermediate and two new enzymatic activities in the de novo purine biosynthetic pathway of Escherichia coli (1994), Biochemistry, 33, 2269-2278.
[Thoden 1999] Thoden, J.B.; Kappock, T.J.; Stubbe, J.; Holden, H.M. Three-dimensional structure of N5-carboxyaminoimidazole ribonucleotide synthetase: a member of the ATP grasp protein superfamily (1999), Biochemistry, 38, 15480-15492.
[Chung 1996] Chung, S.O.; Lee, J.H.; Lee, S.Y.; Lee, D.S. Genomic organization of purK and purE in Brevibacterium ammoniagenes ATCC 6872: purE locus provides a clue for genomic evolution (1996), FEMS Microbiol. Lett., 137, 265-268.
[Sorensen 1997] Sorensen, I.S.; Dandanell, G. Identification and sequence analysis of Sulfolobus solfataricus purE and purK genes (1997), FEMS Microbiol. Lett., 154, 173-180.
[Watanabe 1989] Watanabe, W.; Sampei, G.; Aiba, A.; Mizobuchi, K. Identification and sequence analysis of Escherichia coli purE and purK genes encoding 5'-phosphoribosyl-5-amino-4-imidazole carboxylase for de novo purine biosynthesis (1989), J. Bacteriol., 171, 198-204.
[Tiedeman 1989] Tiedeman, A.A.; Keyhani, J.; Kamholz, J.; Daum, H.A., 3rd; Gots, J.S.; Smith, J.M. Nucleotide sequence analysis of the purEK operon encoding 5'-phosphoribosyl-5-aminoimidazole carboxylase of Escherichia coli K-12 (1989), J. Bacteriol., 171, 205-212.
[Thoden 2010] Thoden, J.B.; Holden, H.M.; Paritala, H.; Firestine, S.M. Structural and functional studies of Aspergillus clavatus N(5)-carboxyaminoimidazole ribonucleotide synthetase (2010), Biochemistry, 49, 752-760.
[Firestine 2009] Firestine, S.M.; Paritala, H.; McDonnell, J.E.; Thoden, J.B.; Holden, H.M. Identification of inhibitors of N5-carboxyaminoimidazole ribonucleotide synthetase by high-throughput screening (2009), Bioorg. Med. Chem., 17, 3317-3323.
[Li 2009] Li, H.; Fast, W.; Benkovic, S.J. Structural and functional modularity of proteins in the de novo purine biosynthetic pathway (2009), Protein Sci., 18, 881-892.
[Brugarolas 2011] Brugarolas, P.; Duguid, E.M.; Zhang, W.; Poor, C.B.; He, C. Structural and biochemical characterization of N5-carboxyaminoimidazole ribonucleotide synthetase and N5-carboxyaminoimidazole ribonucleotide mutase from Staphylococcus aureus (2011), Acta Crystallogr. Sect. D, 67, 707-715.
[Dewal 2013] Dewal, M.; Firestine, S. Site-directed mutagenesis of catalytic residues in N5-carboxyaminoimidazole ribonucleotide synthetase (2013), Biochemistry, 52, 6559-6567.
[Tuntland 2014] Tuntland, M.L.; Santarsiero, B.D.; Johnson, M.E.; Fung, L.W. Elucidation of the bicarbonate binding site and insights into the carboxylation mechanism of (N(5))-carboxyaminoimidazole ribonucleotide synthase (PurK) from Bacillus anthracis (2014), Acta Crystallogr. Sect. D, 70, 3057-3065 .